A KEGG ortholog group

Functional classification
* KEGG Orthology (KO) > Brite Hierarchies > Protein families: signaling and cellular processes > Transporters
* Transporters > Other transporters > Electrochemical potential-driven transporters

This ortholog is glycolate permease.
KEGG ortholog K02550
Symbol: glcA

Genes in model organisms
* Escherichia coli K-12 MG1655: glcA

Cross-references
* COG: COG1620
* TC: 2.A.14.1.2

References
* Nunez MF et al. The gene yghK linked to the glc operon of Escherichia coli encodes a permease for glycolate that is structurally and functionally similar to L-lactate permease. Microbiology (Reading) 147:1069-1077 (2001) PMID:11283302
